Equation: 2-hydroxybenzoyl-CoA + NADH + O2 + H(+) = 2,5-dihydroxybenzoyl-CoA + NAD(+) + H2O
Left side:
- 2-hydroxybenzoyl-CoA [2-hydroxybenzoyl-CoA(4−)]: CHEBI:67148; formula C28H36N7O18P3S, charge -4; SMILES CC(C)(COP(=O)([O-])OP(=O)([O-])OC[C@H]1O[C@@H](n2cnc3c(N)ncnc32)[C@H](O)[C@@H]1OP(=O)([O-])[O-])[C@@H](O)C(=O)NCCC(=O)NCCSC(=O)c1ccccc1O
- NADH [NADH(2−)]: CHEBI:57945; formula C21H27N7O14P2, charge -2; SMILES NC(=O)C1=CN([C@@H]2O[C@H](COP(=O)([O-])OP(=O)([O-])OC[C@H]3O[C@@H](n4cnc5c(N)ncnc54)[C@H](O)[C@@H]3O)[C@@H](O)[C@H]2O)C=CC1
- O2 [dioxygen]: CHEBI:15379; formula O2, charge 0; SMILES O=O
- H(+) [hydron]: CHEBI:15378; formula H, charge 1; SMILES [H+]
Right side:
- 2,5-dihydroxybenzoyl-CoA [2,5-dihydroxybenzoyl-CoA(4−)]: CHEBI:88147; formula C28H36N7O19P3S, charge -4; SMILES CC(C)(COP(=O)([O-])OP(=O)([O-])OC[C@H]1O[C@@H](n2cnc3c(N)ncnc32)[C@H](O)[C@@H]1OP(=O)([O-])[O-])[C@@H](O)C(=O)NCCC(=O)NCCSC(=O)c1cc(O)ccc1O
- NAD(+) [NAD(1−)]: CHEBI:57540; formula C21H26N7O14P2, charge -1; SMILES NC(=O)c1ccc[n+]([C@@H]2O[C@H](COP(=O)([O-])OP(=O)([O-])OC[C@H]3O[C@@H](n4cnc5c(N)ncnc54)[C@H](O)[C@@H]3O)[C@@H](O)[C@H]2O)c1
- H2O [water]: CHEBI:15377; formula H2O, charge 0; SMILES O
Reaction SMILES (left to right): CC(C)(COP(=O)([O-])OP(=O)([O-])OC[C@H]1O[C@@H](N2C=NC3=C2N=CN=C3N)[C@H](O)[C@@H]1OP(=O)([O-])[O-])[C@@H](O)C(=O)NCCC(=O)NCCSC(=O)C1=CC=CC=C1O.NC(=O)C1=CN([C@@H]2O[C@H](COP(=O)([O-])OP(=O)([O-])OC[C@H]3O[C@@H](N4C=NC5=C4N=CN=C5N)[C@H](O)[C@@H]3O)[C@@H](O)[C@H]2O)C=CC1.O=O.[H+]>>CC(C)(COP(=O)([O-])OP(=O)([O-])OC[C@H]1O[C@@H](N2C=NC3=C2N=CN=C3N)[C@H](O)[C@@H]1OP(=O)([O-])[O-])[C@@H](O)C(=O)NCCC(=O)NCCSC(=O)C1=CC(O)=CC=C1O.NC(=O)C1=CC=C[N+]([C@@H]2O[C@H](COP(=O)([O-])OP(=O)([O-])OC[C@H]3O[C@@H](N4C=NC5=C4N=CN=C5N)[C@H](O)[C@@H]3O)[C@@H](O)[C@H]2O)=C1.[H]O[H]
Status: approved, chemically balanced.

Enzymes curated in Swiss-Prot (1 proteins, 1 organisms):
- Streptomyces sp: sdgC (Q7X281; experimental; PMID:15006746)

Literature: PMID:15006746

Enzyme classification: EC 1.14.13.209, salicyloyl-CoA 5-hydroxylase
Cross-references: MetaCyc RXN-11740; KEGG R11056
Rhea entry RHEA:48008.
